Pathway figure: GOP-mediated longevity regulation in C
Paper: Ginseng Oligopeptides Promote Longevity and Enhance Stress Resistance in Caenorhabditis elegans via the DAF-16/FOXO Pathway. Qian Du, et al. Antioxidants (Basel). 2025 Dec;14(12). PMC12729657, F8
Automatic matches of the figure's words to Caenorhabditis elegans gene names (unchecked): ins-7, daf-16, jnk-1, mtl-1, lipl-4, gst-4, lips-17

Caption: Proposed mechanism of GOP-mediated longevity regulation in C. elegans. GOPs may inhibit the insulin-like signaling pathway via suppression of ins-7 and activation of stress-responsive JNK-1 signaling, thereby promoting DAF-16 nuclear translocation. Activated DAF-16 upregulates antioxidant genes (gst-4, mtl-1) and lipolytic genes (lipl-4, lips-17), enhancing oxidative stress resistance and lipid metabolism to extend lifespan. Solid arrows indicate experimentally validated regulatory relationships observed in this study, whereas dashed arrows represent putative pathways inferred from KEGG analysis that have not been experimentally validated. Arrowheads indicate activation, while bar-headed lines indicate inhibition
